Relations of Homo sapiens FASLG in Comparative Toxicogenomics Database, through Pathway Commons
Pathway Commons computed the links between genes from records about chemicals. Many just mean that two genes share a chemical or a treatment in the cited papers.

FASLG changes the state of AKT1 [PMID 31445927]; BID [PMID 9727492, 17574045, 31445927]; CASP3 [PMID 17574045, 18977016]; CASP8 [PMID 8681376, 9184224, 9311998, 9501089, 10783243, 10894160 and 5 more]; PARP1 [PMID 18977016]; PTK2 [PMID 17574045]; RELA.
FASLG controls expression of BAX [PMID 31445927]; BCL2 [PMID 31445927]; BCL2L1 [PMID 31445927]; BID [PMID 17574045]; CFLAR [PMID 31445927].
FASLG has its expression controlled by ANGPT1 [PMID 15763944]; CASP3 [PMID 29307546]; CASP8 [PMID 29307546]; CD40LG; ESR2 [PMID 25655200]; FAS [PMID 34953944]; FOS [PMID 8612134, 9395475, 10570264, 10970869, 19720122]; FOXO3 [PMID 8668165, 10102273, 11463377, 14576824, 14701673, 14976264 and 7 more]; IL10 [PMID 16173061]; JUN [PMID 8612134, 9395475, 10570264, 10970869, 19720122]; MAP2K1 [PMID 19720122]; MAPK8 [PMID 24680927]; NQO1 [PMID 21034357]; RELA [PMID 21262250]; SOD2 [PMID 22429591]; TGFB1 [PMID 20145137]; TNF [PMID 16173061]; TYMP [PMID 15907805].
FASLG has its state changed by ABCC4 [PMID 18364470, 27238871]; AHR [PMID 22951985]; CXCL8 [PMID 22951985, 28238931]; CYP2C19 [PMID 27238871, 30500380]; CYP3A4 [PMID 27238871, 30500380]; HSPA1A [PMID 22951985, 31730894]; MPO [PMID 26262998, 27238871]; SLC31A1 [PMID 24563380, 25594011]; SMOX [PMID 23707493, 27238871].
FASLG is affected by (E)-roxithromycin [PMID 12921874]; (R)-adrenaline [PMID 10728402]; (S)-naringenin [PMID 36235125]; 1,1,1-Trichloro-2-(o-chlorophenyl)-2-(p-chlorophenyl)ethane [PMID 22609851, 22937105]; 17beta-estradiol [PMID 20529085]; 2,3,7,8-tetrachlorodibenzodioxine [PMID 11007951, 24349563]; 2,6-dichloroindophenol [PMID 21034357]; 2-(2-amino-3-methoxyphenyl)chromen-4-one [PMID 20005289, 21165570]; 2-naphthylamine [PMID 18247414]; 3-chloropropane-1,2-diol [PMID 28070108]; 4,4'-sulfonyldiphenol [PMID 33312107]; 4-hydroperoxycyclophosphamide [PMID 14760101]; 4-nitro-m-cresol [PMID 29307546]; 5-azacytidine [PMID 18829727]; 8-Br-cAMP [PMID 16709600]; 9-Methoxycamptothecin [PMID 23369935]; Aloe emodin [PMID 19928967]; Arsenic [PMID 11134558, 19962721, 27838757]; Arsenic Trioxide [PMID 12684647, 12975549, 17530438, 20416161, 23911876, 24345465 and 4 more]; Ca ++ [PMID 8683117]; Calcimycin [PMID 25410152]; Evodiamine [PMID 20005289]; Glucose [PMID 31655124]; LY294002 [PMID 27032576]; N(alpha)-methyl-L-tryptophan [PMID 23788630].
FASLG is affected by N-acetyl-L-cysteine [PMID 17574045, 19720122, 28219700]; N-benzyloxycarbonyl-L-leucyl-L-leucyl-L-leucinal [PMID 20005289]; N-methyl-N'-nitro-N-nitrosoguanidine [PMID 24821435]; NS-398 [PMID 16487513]; Nicotine [PMID 18247414, 19896492, 20383341]; Nodularin [PMID 21262250]; Nutlin-3 [PMID 21509038]; Resveratrol [PMID 9680369, 15217905, 17513867, 20717957, 22644961, 23452621 and 2 more]; S-allylcysteine [PMID 31067004]; SB 203580 [PMID 22644961, 26418950, 27032576, 31067004]; SB-202190 [PMID 19720122]; Selenium [PMID 27920530]; U0126 [PMID 27032576]; Vincristine [PMID 11716366]; Y-27632 [PMID 20878077]; Zinc deficiency [PMID 11864783, 16472982, 22171008]; [6]-Shogaol [PMID 18384088]; acrolein [PMID 27238871]; adenosine [PMID 16419169]; all-trans-acitretin [PMID 18624760]; all-trans-retinoic acid [PMID 16510162, 16957513]; andrographolide [PMID 24563380]; anthra[1,9-cd]pyrazol-6(2H)-one [PMID 20301194, 21165570, 26418950]; arachidonic acid [PMID 19720122]; aristolochic acid A [PMID 33212167].
FASLG is affected by asbestos [PMID 27042963]; atenolol [PMID 10728402]; atorvastatin [PMID 15063428]; benzene-1,2,4-triol [PMID 23776099]; benzo[a]pyrene [PMID 16041517, 18247414, 22951985]; berberine [PMID 20656010]; beta-naphthoflavone [PMID 22951985]; bezafibrate [PMID 15063428]; bis(2-chloroethyl) sulfide [PMID 12482751, 16173061]; bisphenol A [PMID 36235125, 36982678]; bortezomib [PMID 17351739, 20471514]; bufalin [PMID 27444971]; cadmium atom [PMID 33559965]; cadmium dichloride [PMID 33129824]; carvedilol [PMID 10728402]; casticin [PMID 27862857, 29098808]; catechol [PMID 23776099]; celastrol [PMID 21466843]; chrysazin [PMID 21126053]; cisplatin [PMID 12684229, 16957513, 20878077, 21216935, 24563380, 29216766]; clozapine [PMID 16510162]; cobalt dichloride [PMID 17553155]; copper(II) sulfate [PMID 21765606]; curcumin [PMID 10925121, 16101141, 17351739, 23452621, 27430728]; cycloheximide [PMID 11007951].
FASLG is affected by cyclophosphamide [PMID 16166447]; cyclosporin A [PMID 9247148, 11692113]; dexamethasone [PMID 9528991, 11692113, 11778176]; diazinon [PMID 27920530]; dihydroxyacetone [PMID 32506039]; dioscin [PMID 22334414, 29990575]; dioxygen [PMID 23452621]; doxazosin [PMID 12771931]; doxorubicin [PMID 15763944, 15799720, 17088865, 27181935, 34713381]; emodin [PMID 27032576]; esculetin [PMID 16051289]; ethanol [PMID 24899502]; etoposide [PMID 10811113]; fisetin [PMID 21216935]; flavanone [PMID 22056764]; fluoride salt [PMID 19962721]; fructose [PMID 31655124]; fulvestrant [PMID 20145137, 31601247]; gallic acid [PMID 22245431]; gefitinib [PMID 31168030]; genistein [PMID 23452621, 24299158]; hydralazine [PMID 27238871]; hydrazone [PMID 22056764]; hydrogen peroxide [PMID 16510162, 21347231]; hydroquinone [PMID 23776099].
FASLG is affected by hydroquinone O-beta-D-glucopyranoside [PMID 17103032]; hyperforin [PMID 32485087]; idelalisib [PMID 31445927]; inosine [PMID 16419169]; ionomycin [PMID 20529085]; irinotecan [PMID 15897249]; lipopolysaccharide [PMID 22777745]; lovastatin [PMID 17088865]; lycopene [PMID 16886892]; magnesium oxide [PMID 27920530]; medroxyprogesterone acetate [PMID 16709600]; mifepristone [PMID 12645856, 16009178]; mitogen [PMID 15895164]; mitomycin C [PMID 16019139, 16186332, 16957513]; morin [PMID 28689916]; myclobutanil [PMID 25461557]; nickel atom [PMID 24768652]; nimustine [PMID 26418950]; nitric oxide [PMID 10811113]; nitrogen oxide [PMID 16041517]; nocodazole [PMID 15907805]; octreotide [PMID 18642777]; ouabain [PMID 31436044]; paclitaxel [PMID 10502406, 11716366, 15907805, 16051289, 18074150]; paracetamol [PMID 27761495].
FASLG is affected by paraquat [PMID 18836921, 27288846]; parthenolide [PMID 16024633]; phenobarbital [PMID 19084549]; phenol [PMID 23776099]; phorbol 13-acetate 12-myristate [PMID 20529085]; phylloquinone [PMID 20301194]; platycodin D [PMID 16631160]; propanal [PMID 26079696]; puerarin [PMID 20416161]; pyrethrins [PMID 35321623]; quercetin [PMID 21165570, 24299158, 25293876, 30152185, 36982678]; reactive oxygen species [PMID 22429591]; rebaudioside A [PMID 31655124]; regorafenib [PMID 30801954]; rifampicin [PMID 11958592, 12645856, 24552687]; ritonavir [PMID 10551732]; sanguinarine [PMID 24345465]; selenomethylselenocysteine [PMID 15897249]; silver molecular entity [PMID 30096344]; sirolimus [PMID 11692113]; sodium arsenite [PMID 16487513, 18977016]; sodium fluoride [PMID 19852076]; sorafenib [PMID 20301194]; steviol [PMID 31655124]; stevioside [PMID 31655124].
FASLG is affected by sulforaphane [PMID 26833863]; tacrolimus hydrate [PMID 11692113]; tamoxifen [PMID 12721755, 20145137, 20529085]; temozolomide [PMID 26418950]; testosterone [PMID 20529085]; thalidomide [PMID 16531263]; thymidine [PMID 16419169]; troglitazone [PMID 19631733]; uridine [PMID 16419169]; usnic acid [PMID 22777745]; vanadyl sulfate [PMID 30407648]; vemurafenib [PMID 27169980]; vincaleukoblastine [PMID 11716366]; vorinostat [PMID 17351739, 18025281, 19737941]; wortmannin [PMID 20005289]; zidovudine [PMID 27238871]; zinc protoporphyrin [PMID 16051694]; zoledronic acid [PMID 19036117].
FASLG is in a complex with FAS [PMID 16200196]; FOXO3; RELA; SP1.